# GRM5
Type: protein
Organism: Homo sapiens
Identifier: P41594
Protein name: Metabotropic glutamate receptor 5

Curated causal relations that act on it:
ADX-47273 (chemical) up-regulates GRM5 by chemical activation.
  Evidence (Other; Homo sapiens; Selleck)

glutamic acid (small molecule) up-regulates the activity of GRM5 by chemical activation.
  Evidence (PMID 25042998; Homo sapiens): Metabotropic glutamate receptors are class C G-protein-coupled receptors which respond to the neurotransmitter glutamate

PKC (protein family: PRKCG, PRKCB, PRKCA, PRKCH, PRKCI, PRKCE, PRKCQ, PRKCZ, PRKCD) up-regulates the activity of GRM5 by phosphorylation.
  Evidence (PMID 15894802; in vitro; inferred from 70% family members): Thus, we showed that it is phosphorylation of Ser-839, not Thr-840, that is absolutely required for the unique Ca2+ oscillations produced by mGluR5 activation. The Thr-840 residue is important only in that it is permissive for the PKC-dependent phosphorylation of Ser-839.

PRKCA (Protein kinase C alpha type) up-regulates the activity of GRM5 by phosphorylation at Ser840 (VRSAFTTsTVVRMHV), Thr841 (RSAFTTStVVRMHVG).
  Evidence (PMID 15894802; in vitro): Thus, we showed that it is phosphorylation of Ser-839, not Thr-840, that is absolutely required for the unique Ca2+ oscillations produced by mGluR5 activation. The Thr-840 residue is important only in that it is permissive for the PKC-dependent phosphorylation of Ser-839.

PRKCB (Protein kinase C beta type) up-regulates the activity of GRM5 by phosphorylation at Ser840 (VRSAFTTsTVVRMHV), Thr841 (RSAFTTStVVRMHVG).
  Evidence (PMID 15894802; in vitro): Thus, we showed that it is phosphorylation of Ser-839, not Thr-840, that is absolutely required for the unique Ca2+ oscillations produced by mGluR5 activation. The Thr-840 residue is important only in that it is permissive for the PKC-dependent phosphorylation of Ser-839.

PRKCD (Protein kinase C delta type) up-regulates the activity of GRM5 by phosphorylation at Thr841 (RSAFTTStVVRMHVG), Ser840 (VRSAFTTsTVVRMHV).
  Evidence (PMID 15894802; in vitro): Thus, we showed that it is phosphorylation of Ser-839, not Thr-840, that is absolutely required for the unique Ca2+ oscillations produced by mGluR5 activation. The Thr-840 residue is important only in that it is permissive for the PKC-dependent phosphorylation of Ser-839.

PRKCE (Protein kinase C epsilon type) up-regulates the activity of GRM5 by phosphorylation at Ser840 (VRSAFTTsTVVRMHV), Thr841 (RSAFTTStVVRMHVG).
  Evidence (PMID 15894802; in vitro): Thus, we showed that it is phosphorylation of Ser-839, not Thr-840, that is absolutely required for the unique Ca2+ oscillations produced by mGluR5 activation. The Thr-840 residue is important only in that it is permissive for the PKC-dependent phosphorylation of Ser-839.

PRKCG (Protein kinase C gamma type) up-regulates the activity of GRM5 by phosphorylation at Ser840 (VRSAFTTsTVVRMHV), Thr841 (RSAFTTStVVRMHVG).
  Evidence (PMID 15894802; in vitro): Thus, we showed that it is phosphorylation of Ser-839, not Thr-840, that is absolutely required for the unique Ca2+ oscillations produced by mGluR5 activation. The Thr-840 residue is important only in that it is permissive for the PKC-dependent phosphorylation of Ser-839.

PRKCQ (Protein kinase C theta type) up-regulates the activity of GRM5 by phosphorylation at Thr841 (RSAFTTStVVRMHVG), Ser840 (VRSAFTTsTVVRMHV).
  Evidence (PMID 15894802; in vitro): Thus, we showed that it is phosphorylation of Ser-839, not Thr-840, that is absolutely required for the unique Ca2+ oscillations produced by mGluR5 activation. The Thr-840 residue is important only in that it is permissive for the PKC-dependent phosphorylation of Ser-839.

PRKCZ (Protein kinase C zeta type) up-regulates the activity of GRM5 by phosphorylation at Thr841 (RSAFTTStVVRMHVG), Ser840 (VRSAFTTsTVVRMHV).
  Evidence (PMID 15894802; in vitro): Thus, we showed that it is phosphorylation of Ser-839, not Thr-840, that is absolutely required for the unique Ca2+ oscillations produced by mGluR5 activation. The Thr-840 residue is important only in that it is permissive for the PKC-dependent phosphorylation of Ser-839.